# prepilin peptidase dependent protein B
KEGG ortholog K02680
Symbol: ppdB

[Functional classification]
- KEGG Orthology (KO) > Brite Hierarchies > Protein families: signaling and cellular processes > Secretion system
- Secretion system > Type II secretion system > Type IVa pilus homolog protein

[Genes in model organisms]
- Escherichia coli K-12 MG1655: ppdB

[Cross-references]
- COG: COG4795
